# References for The Macrocyclic Polyether Ionophore (MPI) Family (TC 2.B.5)

Antoszczak, M. and A. Huczyński. (2019). Salinomycin and its derivatives - A new class of multiple-targeted "magic bullets". Eur J Med Chem 176: 208-227.
Avilés-Moreno, J.R., , G. Berden, , J. Oomens, , and B. Martínez-Haya,. (2018). Guanidinium/ammonium competition and proton transfer in the interaction of the amino acid arginine with the tetracarboxylic 18-crown-6 ionophore. Phys Chem Chem Phys 20: 4067-4073.
Bharti, H., A. Singal, M. Raza, P.C. Ghosh, and A. Nag. (2019). Ionophores as Potent Anti-malarials: A Miracle in the Making. Curr Top Med Chem 18: 2029-2041.
Bogatskiĭ, A.V., N.G. Luk''ianenko, T.A. Savenko, V.G. Vongaĭ, and E.I. Nazarov. (1984). [Effect of the macrocyclic polyether 15-crown-5 on the ionic permeability of excitable membranes]. Biull Eksp Biol Med 98: 165-168.
Cullen, W.P., W.D. Celmer, L.R. Chappel, L.H. Huang, H. Maeda, S. Nishiyama, R. Shibakawa, J. Tone, and P.C. Watts. (1987). CP-54,883 a novel chlorine-containing polyether antibiotic produced by a new species of Actinomadura: taxonomy of the producing culture, fermentation, physico-chemical and biological properties of the antibiotic. J Antibiot (Tokyo) 40: 1490-1495.
Eisenman, G., G. Szabo, S.G. McLaughlin, and S.M. Ciani. (1973). Molecular basis for the action of macrocyclic carriers on passive ionic translocation across lipid bilayer membranes. J. Bioenerg. 4: 93-148.
Gachon, P. and A. Kergomard. (1975). Grisorixin, an ionophorous antibiotic of the nigericin group. II. Chemical and structural study of grisorixin and some derivatives. J Antibiot (Tokyo) 28: 351-357.
Gachon, P., C. Farges, and A. Kergomard. (1976). Alborixin, a new antibiotic ionophore: isolation, structure, physical and chemical properties. J Antibiot (Tokyo) 29: 603-610.
Gallimore, A.R. (2009). The biosynthesis of polyketide-derived polycyclic ethers. Nat Prod Rep 26: 266-280.
Keller-Juslén, C., H.D. King, M. Kuhn, H.R. Loosli, and A. von Wartburg. (1978). Noboritomycins A and B, new polyether antibiotics. J Antibiot (Tokyo) 31: 820-828.
Keller-Juslén, C., H.D. King, M. Kuhn, H.R. Loosli, W. Pache, T.J. Petcher, H.P. Weber, and A. von Wartburg. (1982). Tetronomycin, a novel polyether of unusual structure. J Antibiot (Tokyo) 35: 142-150.
Minami, A., H. Oguri, K. Watanabe, and H. Oikawa. (2013). Biosynthetic machinery of ionophore polyether lasalocid: enzymatic construction of polyether skeleton. Curr Opin Chem Biol 17: 555-561.
Ninet, L., F. Benazet, H. Depaire, J. Florent, J. Lunel, D. Mancy, A. Abraham, J.R. Cartier, N. de Chezelles, C. Godard, M. Moreau, R. Tissier, and J.Y. Lallemand. (1976). Emericid, a new polyether antibiotic from Streptomyces hygroscopicus (DS 24 367). Experientia 32: 319-321.
Paukner, S. and R. Riedl. (2017). Pleuromutilins: Potent Drugs for Resistant Bugs-Mode of Action and Resistance. Cold Spring Harb Perspect Med 7:.
Riddell, F.G. (2006). Structure, conformation, and mechanism in the membrane transport of alkali metal ions by ionophoric antibiotics. Chirality 14: 121-125.
Shmukler, Y.B. and D.A. Nikishin. (2017). Ladder-Shaped Ion Channel Ligands: Current State of Knowledge. Mar Drugs 15:.
Sproule, A., H. Correa, A. Decken, B. Haltli, F. Berrué, D.P. Overy, and R.G. Kerr. (2019). Terrosamycins A and B, Bioactive Polyether Ionophores from sp. RKND004 from Prince Edward Island Sediment. Mar Drugs 17:.
Zhuge, L., Y. Wang, S. Wu, R.L. Zhao, Z. Li, and Y. Xie. (2018). Furazolidone treatment for Helicobacter Pylori infection: A systematic review and meta-analysis. Helicobacter 23: e12468.